MNXR200723: reaction in the MetaNetX namespace

Reaction: glycerol 1-phosphate [side 1] = glycerol 1-phosphate [side 2]
Mass and charge balanced. Transport between compartments.
Compounds:
- glycerol 1-phosphate (MNXM727061; chebi:231935), C3H7O6P, charge -2, SMILES O=P([O-])([O-])OCC(O)CO

The same reaction in each source database:
- MetaCyc TRANS-RXN0-598: glycerol 1-phosphate [inside] <=> glycerol 1-phosphate [outside]
